MNXR204142: reaction in the MetaNetX namespace

Reaction: GMP + Adenosylcobalamin + 3 H(+) = Adenosine-GDP-cobinamide + alpha-ribazole
Mass and charge balanced.
Compounds:
- GMP (MNXM1101285; chebi:58115), C10H12N5O8P, charge -2, SMILES NC1=NC2=C(N=CN2[C@@H]2O[C@H](COP(=O)([O-])[O-])[C@@H](O)[C@H]2O)C(=O)N1
- Adenosylcobalamin (MNXM1560923; vmhM:adocbl), C72H100CoN18O17P, charge 0, SMILES [CH2][C@H]1O[C@@H](N2C=NC3=C(N)N=CN=C32)[C@H](O)[C@@H]1O.[Co+2].[H]/N=C(\O)C[C@H]1[C@H]2N=C(C(C)=C3N=C(C=C4N=C(C(C)=C5N[C@]2(C)[C@@](C)(C/C(O)=N/[H])[C@@H]5CC/C([O-])=N\[H])[C@@](C)(C/C(O)=N\[H])[C@@H]4CC/C([O-])=N\[H])C(C)(C)[C@@H]3CC/C([O-])=N\[H])[C@]1(C)CCC(O)=NC[C@@H](C)OP(=O)(O)O[C@H]1[C@@H](O)[C@@H]([N+]2=CNC3=C2C=C(C)C(C)=C3)O[C@@H]1CO
- H(+) (MNXM1; mnx:PROTON), H, charge 1, SMILES [H+]
- Adenosine-GDP-cobinamide (MNXM1560924; vmhM:agdpcbi), C68H97CoN21O21P2, charge 1, SMILES [CH2][C@H]1O[C@@H](N2C=NC3=C(N)N=CN=C32)[C@H](O)[C@@H]1O.[Co+2].[H]/N=C(\O)CC[C@@H]1C2=C(C)C3=NC(=CC4=NC(=C(C)C5=N[C@H]([C@H](C/C(O)=N\[H])[C@@]5(C)CCC(O)=NC[C@@H](C)OP(=O)(O)OP(=O)(O)OC[C@H]5O[C@@H]([N+]6=CNC7=C6N/C(=N/[H])N=C7O)[C@H](O)[C@@H]5O)[C@](C)(N2)[C@@]1(C)C/C(O)=N/[H])[C@@H](CC/C([O-])=N\[H])C4(C)C)[C@@H](CC/C([O-])=N\[H])[C@]3(C)C/C(O)=N\[H]
- alpha-ribazole (MNXM729592; chebi:10329), C14H18N2O4, charge 0, SMILES CC1=C(C)C=C2C(=C1)N=CN2[C@H]1O[C@H](CO)[C@@H](O)[C@H]1O

The same reaction in each source database:
- VMH ADOCBLS: Adenosine-GDP-cobinamide + N1-(alpha-D-ribosyl)-5,6-dimethylbenzimidazole => h + Adenosylcobalamin + GMP
